Source: MetaCyc pathway diagram

Processes:
1. ATP + asp + (indol-3-yl)acetate => IAA-Asp + AMP + diphosphate + H+
   catalysed by: indole-3-acetyl amido synthetase; indole-3-acetyl-amido synthetase
2. IAA-Asp + a glucosylated D-glucose acceptor => a non glucosylated D-glucose acceptor + indole-3-acetyl-aspartate-N-beta-D-glucose
3. H2O + indole-3-acetyl-aspartate-N-beta-D-glucose => asp + IAA-N-Glc
4. (indol-3-yl)acetate + glu + ATP => H+ + diphosphate + AMP + IAA-Glu
   catalysed by: indole-3-acetyl amido synthetase; indole-3-acetyl-amido synthetase
5. a glucosylated D-glucose acceptor + IAA-Glu => a non glucosylated D-glucose acceptor + indole-3-acetyl-glutamate-N-β-D-glucose
6. indole-3-acetyl-glutamate-N-β-D-glucose + H2O => IAA-N-Glc + glu
7. a glucosylated D-glucose acceptor + (indol-3-yl)acetate => IAA-N-Glc + a non glucosylated D-glucose acceptor

Pathway name: indole-3-acetate inactivation VIII

Identifier: PWY-5784
